Pathway figure: Revised Phenylpropanoid Pathway in A
Paper: The Arabidopsis thaliana REDUCED EPIDERMAL FLUORESCENCE1 Gene Encodes an Aldehyde Dehydrogenase Involved in Ferulic Acid and Sinapic Acid Biosynthesis. Ramesh B. Nair, et al. Plant Cell. 2004 Feb;16(2):544-554. PMC341923, F1

Caption: Revised Phenylpropanoid Pathway in A. thaliana Showing the Biosynthesis of Ferulate, Sinapate, and Lignin Precursors from Phe.Previous versions of the phenylpropanoid pathway postulated carbon flux through the intermediates shown in gray and via the pathway indicated by the gray arrows. Recent evidence has suggested that the pathway is more likely to proceed via the intermediates shown in black. The identification of the REF1 protein reverses the previous model of flux. According to this model, ferulate and sinapate are products of coniferaldehyde and sinapaldehyde oxidation, rather than being precursors in their synthesis. The enzymes and their abbreviations are caffeoyl CoA O-methyltransferase (CCoAOMT), cinnamate 4-hydroxylase (C4H), (hydroxy)cinnamyl alcohol dehydrogenase (CAD), (hydroxy)cinnamoyl CoA reductase (CCR), p-coumaroyl shikimate/quinate 3′-hydroxylase (C3′H), 4-coumarate CoA ligase (4CL), ferulate 5-hydroxylase (F5H), hydroxycinnamoyl CoA:shikimate/quinate hydroxycinnamoyltransferase (CST), Phe ammonia-lyase (PAL), caffeic acid/5-hydroxyferulic acid O-methyltransferase (COMT), and sinapyl alcohol dehydrogenase (SAD). The function of the REF1 protein as a bifunctional hydroxycinnamaldehyde dehydrogenase is illustrated.
